The M50 Peptidase (M50-P) Family (TC 9.B.149)
=============================================

Transporter Classification Database family. Class 9: Incompletely Characterized Transport Systems; subclass 9.B: Putative transport proteins. 19 transport systems.

9.B.149.1.1  Peptidase M50 with CBS domain
  Example: M50 peptidase of Streptomyces griseus (B1W279) [Actinobacteria]
  Protein: B1W2Z9 - Putative M50-family peptidase - Streptomyces griseus subsp. griseus (strain JCM 4626 / NBRC 13350) - 6 TMS

9.B.149.1.2  Zinc metalo-protease of 383 aas and 6 TMSs
  Example: Protease of Amycolatopsis mediterranei (Nocardia mediterranei)
  Protein: G0FY34 - Zinc metalloprotease - Amycolatopsis mediterranei (strain S699) - 6 TMS - Cell membrane / Multi-pass membrane protein

9.B.149.1.4  M50 peptidase with 8 putative TMSs and a sequence divergent C-terminal Membrane Fusion Protein (MFP) domain
  Example: M50 peptidase of Rhodopirellula baltica (F2AL16) [Planctomycetes]
  Protein: F2AL16 - Membrane protein containing Peptidase M50 domain - Rhodopirellula baltica WH47 - 7 TMS

9.B.149.1.5  M50 family peptidase (720aas). In a gene cluster with an MFP (Q3AQQ8) and a putative phytochrome sensor with a GAF domain followed by an MFP domain at the C-terminus (631aas; Q3AQQ9)
  Example: M50 peptidase of Chlorobium chlorochromalii (Q3AQR0) [Chlorobi]
  Proteins: Q3AQR0 - Peptidase, M50 family - Chlorobium chlorochromatii (strain CaD3) - 9 TMS; Q3AQQ9 - Membrane-fusion protein-like protein - Chlorobium chlorochromatii (strain CaD3) - 2 TMS

9.B.149.1.6  M50 peptidase (Zn2+-metalopeptidase) of 392 aas and 6TMSs. In a gene cluster with an ABC transporter of 6TMSs with a CBS domain (F8D412) and an ABC ATPase (F8D413) (3.A.1.105.12)
  Example: M50 peptidase of Halopiger xanaduensis (F8D414) [Archaea]

9.B.149.1.7  Uncharacterized protein of 934 aas and 6-7 TMSs
  Example: UP of Perkinsus marinus [Alveolata (ciliates)]
  Protein: Pmar_PMAR000685 (C5KRH7) - Putative uncharacterized protein - Perkinsus marinus (strain ATCC 50983 / TXsc) - 7 TMS

9.B.149.1.8  Uncharacterized protein of 199 aas and 6 TMSs
  Example: UP of Methanothermobacter thermautotrophicus [Euryarchaeota]
  Protein: O27067 - Conserved protein - Methanothermobacter thermautotrophicus (strain ATCC 29096 / DSM 1053 / JCM 10044 / NBRC 100330 / Delta H) - 6 TMS

9.B.149.1.9  Uncharacterized protein of 373 aas and 8 TMSs
  Example: UP of Pyrococcus horikoshii [Euryarchaeota]
  Protein: O58089 - Putative uncharacterized protein PH0351 - Pyrococcus horikoshii (strain ATCC 700860 / DSM 12428 / JCM 9974 / NBRC 100139 / OT-3) - 8 TMS

9.B.149.1.10  Uncharacterized protein of 525 aas and 8 TMSs
  Example: Thermoplasma volcanium (Q97BX9) [Euryarchaeota]
  Protein: Q97BX9 - Uncharacterized protein - Thermoplasma volcanium (strain ATCC 51530 / DSM 4299 / JCM 9571 / NBRC 15438 / GSS1) - 8 TMS

9.B.149.1.11  Putative Zn-dependent protease of 220 aas
  Example: Protease of Bdellovibrio bacteriovorus
  Protein: BD_RS08995 (Q6MLN2) - Putative Zn-dependent protease - Bdellovibrio bacteriovorus (strain ATCC 15356 / DSM 50701 / NCIB 9529 / HD100) - 5 TMS

9.B.149.1.12  Sporulation stage IV FB protein, SpoIVFB, 288 aas and 5 TMSs
  Example: SpoIVFB of Bacillus jeotgali
  Protein: WP_079509902.1 - stage IV sporulation protein FB - Bacillus jeotgali - 5 TMS

9.B.149.1.13  Integral membrane protease, SpoIVFB or BofB, of 288 aas and 5 or 6 TMSs (Yu and Kroos 2000).
  Example: SpoIVFB of Bacillus subtilis
  Protein: spoIVFB (P26937) - Stage IV sporulation protein FB - Bacillus subtilis (strain 168) - 5 TMS - Forespore outer membrane / Multi-pass membrane protein

9.B.149.1.14  S2P-M50-like protein with C-terminal ABC ATPase domain. The 6 TMS bundle shows sequence similarity with members 15, 4 and 5 of this 9.B.149 family but may lack the M50 peptidase domain. It may therefore be an ABC transporter, but this has not been demonstrated. The complete protein shows greatest sequence similarity with ABC (ATPase) proteins of the family with TC# 3.A.1.105.
  Example: Membrane protein with C-terminal ATPase domain of Catenulispora acidiphila (C7QI22) [Actinobacteria]

9.B.149.1.15  S2P-M50-like peptidase with C-terminal ABC ATPase. In a lantibiotic synthesis gene cluster. The 6 TMS bundle shows sequence similarity with members 14, 4 and 5 of this 9.B.149 family but may lack the M50 peptidase domain. It may therefore be an ABC transporter, but this has not been demonstrated. The complete protein shows greatest sequence similarity with ABC (ATPase) proteins of the family with TC# 3.A.1.105.
  Example: M50 peptidase-like protein of Catenulispora acidiphila (C7QBX7) [Actinobacteria]

9.B.149.1.16  Uncharacterized protease-like protein with 755 aas and 9 TMSs in a 6 + 3 TMS arrangement. The C-terminal hydrophilic domain and the last TMS resemble the N-terminal parts of membrane fusion proteins (TC# 8.A.1).
  Example: UP of Gemmata obscuriglobus
  Protein: WP_010036673.1 - hypothetical protein - Gemmata obscuriglobus - 9 TMS

9.B.149.1.17  Putative integral membrane protein complex consisting of two or more proteins. Three of these proteins, located adjacent to each other, are listed here with a fourth, having a putative cytochrome c biosynthetic function, is listed with TC# 9.B.14.3.10.
  Example: Putative protein complex of Gemmataceae bacterium (freshwater metagenome) MSR49331, protein of 721 aas and 1 N-terminal TMS with a central MFP (HlyD) domain (TC# 8.A.1) and a C-terminal guanine nucleotide binding protein domain (like TC# 8.A.92.1.2). Its gene is adjacent to MSR49332. MSR49332, protein of 762 aas and 9 TMSs in a 6 + 3 TMS arrangement with hydrophilic N- and C-terminal regions. MSR49333, uncharacterized protein of 290 aas with one N-terminal TMS. [MSR49334, putative cytochrome c biogenesis protein with 8 TMSs listed under TC# 9.B.14.3.10.]
  Proteins: MSR49332 - MSR49332.1 hypothetical protein EXS07_04710 - Gemmataceae bacterium - 9 TMS; MSR49333 - MSR49333.1 hypothetical protein EXS07_04715 - Gemmataceae bacterium - 1 TMS; MSR49331 - MSR49331.1 HlyD family efflux transporter periplasmic adaptor subunit - Gemmataceae bacterium - 1 TMS

9.B.149.2.1  Regulator of σW transmembrane metaloprotease, RasP (YluC) of 422 aas and 4 - 6 TMSs. RasP, when defective, causes defects in competence development, protein secretion and membrane protein production (Zweers et al. 2012). σV activation in B. subtilis is controlled by regulated intramembrane proteolysis and requires RasP (Hastie et al. 2013). RasP also cleaves both of the stress response anti-sigma factors, RsiW and RsiV, as well as the cell division protein FtsL, and remnant signal peptides, within their transmembrane segments (Parrell et al. 2017).
  Example: RasP of Bacillus subtilis
  Protein: rasP (O31754) - Regulator of sigma-W protease RasP - Bacillus subtilis (strain 168) - 4 TMS - Cell membrane / Multi-pass membrane protein

9.B.149.2.2  Membrane metaloprotease of 343 aas and 4-6 TMSs.
  Example: Protease of Candidatus Wolfebacteria bacterium
  Protein: akm78054

9.B.149.2.3  S2P integral membrane protease, RseP (Regulator of sigmaE protease) (YaeL or EcfE), of 450 aas and 5 TMSs in a 3 (N-terminal) + 2 (C-terminal) TMS arrangement (Kanehara et al. 2002; Alba et al. 2002). RseP regulates ferric citrate uptake by cleaving the sigma factor regulator, FecR (Yokoyama et al. 2021). It can also cleave sequences in transmembrane regions of other proteins (such as LacY) as well as liberated signal peptides of beta-lactamase, OmpF, LivK, SecM, PhoA, LivJ, OmpC, Lpp and TorA, probably within the membrane (Akiyama et al. 2004; Koide et al. 2008).
  Example: RseP of E. coli [Bacteria, Proteobacteria]
  Substrates: protein
  Protein: rseP (P0AEH1) - Regulator of sigma-E protease RseP - Escherichia coli (strain K12) - 5 TMS - Cell inner membrane / Multi-pass membrane protein